Relations of Homo sapiens NHEJ1 in Comparative Toxicogenomics Database, through Pathway Commons
Pathway Commons computed the links between genes from records about chemicals. Many just mean that two genes share a chemical or a treatment in the cited papers.

NHEJ1 has its state changed by OGA.
NHEJ1 is affected by CGP 52608 [PMID 28238834]; O-methyleugenol [PMID 32234424]; T-2 toxin [PMID 34581912]; all-trans-retinoic acid [PMID 33167477]; aristolochic acid A [PMID 33212167]; benzo[a]pyrene [PMID 27901495, 32234424]; benzo[a]pyrene diol epoxide I [PMID 20382639]; bisphenol A [PMID 31601247]; caffeine [PMID 35688186]; doxorubicin [PMID 29803840]; enzyme inhibitor [PMID 23301498]; fulvestrant [PMID 31601247]; nickel dichloride [PMID 28472268]; sodium arsenite [PMID 33939924]; sunitinib [PMID 31533062]; valproic acid [PMID 23179753, 25979313, 29154799].
NHEJ1 is in a complex with CAPRIN1; RORA.